# UBE4A (ubiquitination factor E4A)

Organism: Homo sapiens
Source: UbiBrowser, known E3 ligase substrates

E3 family: UBOX

Substrates (1):
- UBE4A (ubiquitination factor E4A): PMID 11435423
